Free fatty acid (FFA) metabolism in Y
Alternative Substrate Metabolism in Yarrowia lipolytica. Michael Spagnuolo, et al. Front Microbiol. 2018;9:1077. PMC5980982, F4

Free fatty acid (FFA) metabolism in Y. lipolytica. FFA present in the cytosol are bound by fatty acid-binding protein (FABP). Once bound, FAs either enter the peroxisome or are activated via fatty acyl-CoA synthase (FAA1). Activated FA (fatty acyl-CoAs) is either funneled into the peroxisome or enter the TAG synthesis pathway.
